1-(5Z,8Z,11Z,14Z-eicosatetraenoyl)-sn-glycero-3-phosphate (cpd40516) in ModelSEED biochemistry

formula C23H37O7P, charge -2; SMILES CCCCC/C=C\C/C=C\C/C=C\C/C=C\CCCC(=O)OC[C@@H](O)COP(=O)([O-])[O-]; InChIKey XBFQFMCUPHZKTI-NZRYSPDRSA-L

Synonyms: (2R)-2-hydroxy-3-[(5Z,8Z,11Z,14Z)-icosa-5,8,11,14-tetraenoyloxy]propyl phosphate; 1-(5Z,8Z,11Z,14Z)-icosatetraenoyl-sn-glycero-3-phosphate(2-); 1-arachidinoyl-2-lyso-phosphatidate; 1-arachidinoyl-sn-glycerol 3-phosphate; 1-arachidonoyl-GPA; 1-arachidonoyl-GPA (20:4); GPA(20:4); GPA(20:4/0:0)

MetaCyc CPD-22222; ChEBI 74938

Formed in:
- Glycerol-3-phosphate + Arachidonyl-CoA <=> CoA + 1-(5Z,8Z,11Z,14Z-eicosatetraenoyl)-sn-glycero-3-phosphate (rxn50658)
- H2O + 1-(5Z,8Z,11Z,14Z-eicosatetraenoyl)-sn-glycero-3-phosphocholine => H+ + Choline + 1-(5Z,8Z,11Z,14Z-eicosatetraenoyl)-sn-glycero-3-phosphate (rxn51327)
- ATP + 1-(5Z,8Z,11Z,14Z-eicosatetraenoyl)-sn-glycerol <=> ADP + H+ + 1-(5Z,8Z,11Z,14Z-eicosatetraenoyl)-sn-glycero-3-phosphate (rxn51707)
Consumed in:
- Oleoyl-CoA + 1-(5Z,8Z,11Z,14Z-eicosatetraenoyl)-sn-glycero-3-phosphate <=> CoA + 1-(5Z,8Z,11Z,14Z)-eicosatetraenoyl-2-(9Z)-octadecenoyl-sn-glycero-3-phosphate (rxn50657)
- H2O + 1-(5Z,8Z,11Z,14Z-eicosatetraenoyl)-sn-glycero-3-phosphate => Phosphate + 1-(5Z,8Z,11Z,14Z-eicosatetraenoyl)-sn-glycerol (rxn53535)
- ACYL-COA + 1-(5Z,8Z,11Z,14Z-eicosatetraenoyl)-sn-glycero-3-phosphate <=> CoA + a 1-arachidonoyl-2-acyl-sn-glycerol 3-phosphate (rxn59718)